A compound

Properties
* Formula: C27H30O15
* Exact mass: 594.1585
* Mol weight: 594.52

Classification
* Lipids > PK  Polyketides > PK12 Flavonoids > PK1211 Flavones and Flavonols
* Phytochemical compounds > Flavonoids > Flavonoids > Flavones
* Glycosides > C-glycosides
* Dietary phytochemicals [br08012.html] > Flavonoids

Name of this compound: Vicenin-2
KEGG compound C10195
Also called: Apigenin-6,8-di-C-glycoside; 5,7,4'-Trihydroxyflavone-6,8-di-C-glucoside

Cross-references
* CAS: 23666-13-9
* PubChem: 12381
* LIPIDMAPS: LMPK12110218
* KNApSAcK: C00006229
* NIKKAJI: J16.882C
